Reaction: 2 a reduced ferredoxin [iron-sulfur] cluster (MNXM169) + 2 ATP (MNXM3) + Protochlorophyllide (MNXM738918) + 2 H2O (WATER) = 2 an oxidized ferredoxin [iron-sulfur] cluster (MNXM178) + 2 ADP (MNXM40333) + Chlorophyllide a (MNXM735405) + 2 phosphate (MNXM9)
Not balanced or not checked.

The same reaction in each source database:
- BiGG: 2 ADP C10H12N5O10P2 + 2 Phosphate + 2 Oxidized ferredoxin + Chlorophyllide a = 2 ATP C10H12N5O13P3 + 2 H2O H2O + 2 Reduced ferredoxin + Protochlorophyllide

Names: Light independent protochlorophyllide oxidoreductase

Source identifiers: BiGG DPOR
MetaNetX MNXR156013
